Relations of Homo sapiens LINC02774 in Comparative Toxicogenomics Database, through Pathway Commons

LINC02774 is affected by 4,4'-sulfonyldiphenol [PMID 31601247]; bisphenol A [PMID 31601247]; bisphenol F [PMID 31601247]; fulvestrant [PMID 31601247].